# DEAD-box ATP-dependent RNA helicase 25/26/31
KEGG ortholog K29246
Symbol: RH25_26_31
EC: 5.6.2.7

Genes in model organisms
  Arabidopsis thaliana (thale cress): PDE340, STRS2, AT5G63630
